Pathway figure: Biosynthetic pathway to queuosine in bacteria
Paper: Crystallization and preliminary X-ray characterization of the nitrile reductase QueF: a queuosine-biosynthesis enzyme. Manal A. Swairjo, et al. Acta Crystallogr Sect F Struct Biol Cryst Commun. 2005 Oct 1;61(Pt 10):945-948. PMC1991305, F1
